Relations of Homo sapiens ABTB2 in Recon X, through Pathway Commons
These relations were computed from reaction records, so a cited paper may support only one of the underlying steps.

ABTB2 catalyses a step that follows the step catalysed by AOC1 [PMID 1657986, 2051998, 3111885, 8920635, 9119395, 9131641 and 9 more]; AOC2 [PMID 1657986, 4156831, 8255365, 8920635, 9653080, 9924972 and 7 more]; AOC3 [PMID 1657986, 2051998, 3111885, 4156831, 7040832, 8255365 and 18 more]; AOX1 [PMID 1657986, 6380540, 11306106, 12054464]; DHFR [PMID 1657986, 11569919, 12054464, 16143537]; DUOX1 [PMID 1657986, 12054464, 15677770, 15972824]; DUOX2 [PMID 1657986, 12054464, 15677770, 15972824]; GPX2 [PMID 1657986, 12054464, 15802613, 17015272, 17015273]; GPX4 [PMID 1657986, 12054464, 15802613, 17015272, 17015273]; HMGCS1 [PMID 1643670, 1657986, 8343533, 12054464, 16087479, 16756494 and 1 more]; HMGCS2 [PMID 1643670, 1657986, 8343533, 12054464, 16087479, 16756494 and 1 more]; MAOA [PMID 1657986, 4156831, 8255365, 8920635, 9653080, 9924972 and 7 more]; MAOB [PMID 1657986, 4156831, 8255365, 8920635, 9653080, 9924972 and 7 more]; PNPO [PMID 1657986, 6380540, 12054464, 15182361]; PRDX6 [PMID 1657986, 9164836, 9665099, 10600166, 10753880, 11013238 and 1 more]; SOD1 [PMID 1332049, 1657986, 3889846, 12054464].
ABTB2 catalyses a step that precedes the step catalysed by AQP8 [PMID 1657986, 12054464, 15749715]; ATP6V0A1 [PMID 1657986, 10224039, 12054464, 12628346]; ATP6V0A2 [PMID 1657986, 10224039, 12054464, 12628346]; ATP6V0A4 [PMID 1657986, 10224039, 12054464, 12628346]; ATP6V0B [PMID 1657986, 10224039, 12054464, 12628346]; ATP6V0C [PMID 1657986, 10224039, 12054464, 12628346]; ATP6V0D1 [PMID 1657986, 10224039, 12054464, 12628346]; ATP6V0D2 [PMID 1657986, 10224039, 12054464, 12628346]; ATP6V0E1 [PMID 1657986, 10224039, 12054464, 12628346]; ATP6V1A [PMID 1657986, 10224039, 12054464, 12628346]; ATP6V1B1 [PMID 1657986, 10224039, 12054464, 12628346]; ATP6V1B2 [PMID 1657986, 10224039, 12054464, 12628346]; ATP6V1C1 [PMID 1657986, 10224039, 12054464, 12628346]; ATP6V1C2 [PMID 1657986, 10224039, 12054464, 12628346]; ATP6V1D [PMID 1657986, 10224039, 12054464, 12628346]; ATP6V1E1 [PMID 1657986, 10224039, 12054464, 12628346]; ATP6V1E2 [PMID 1657986, 10224039, 12054464, 12628346]; ATP6V1F [PMID 1657986, 10224039, 12054464, 12628346]; ATP6V1G1 [PMID 1657986, 10224039, 12054464, 12628346]; ATP6V1G2 [PMID 1657986, 10224039, 12054464, 12628346]; ATP6V1G3 [PMID 1657986, 10224039, 12054464, 12628346]; ATP6V1H [PMID 1657986, 10224039, 12054464, 12628346]; CA1 [PMID 1657986, 7574487, 11101628, 11172051, 11676494, 12054464 and 1 more]; CA12 [PMID 1657986, 7574487, 11101628, 11172051, 11676494, 12054464 and 1 more]; CA13 [PMID 1657986, 7574487, 11101628, 11172051, 11676494, 12054464 and 1 more].
ABTB2 catalyses a step that precedes the step catalysed by CA2 [PMID 1657986, 7574487, 11101628, 11172051, 11676494, 12054464 and 1 more]; CA3 [PMID 1657986, 7574487, 11101628, 11172051, 11676494, 12054464 and 1 more]; CA4 [PMID 1657986, 7574487, 11101628, 11172051, 11676494, 12054464 and 1 more]; CA7 [PMID 1657986, 7574487, 11101628, 11172051, 11676494, 12054464 and 1 more]; CA9 [PMID 1657986, 7574487, 11101628, 11172051, 11676494, 12054464 and 1 more]; GNE [PMID 1657986, 4310599, 11278832, 12054464]; ITPA [PMID 1657986, 10727395, 12054464]; SLC5A1 [PMID 1657986, 2490366, 8063771, 11024018, 11034615, 12054464 and 1 more]; TCIRG1 [PMID 1657986, 10224039, 12054464, 12628346].
ABTB2 controls consumption of hydrogen peroxide [PMID 1657986, 12054464].
ABTB2 controls production of dioxygen [PMID 1657986, 12054464]; water [PMID 1657986, 12054464].